# Kir3.1
Class: voltage-gated ion channel
Family: Inwardly rectifying potassium channels (KIR)
Genes: human KCNJ3; mouse Kcnj3; rat Kcnj3

Ligands:
- Endogenous: Na+ (activator, agonist; pEC50 1.4-1.6; human; PMID 10085101)
- Endogenous: PIP2 (activator, agonist; pKd 6.3; unknown; PMID 9486652)
- ML297 (activator; pEC50 6.7; human; PMID 23730969)
- VU0810464 (activator, activation; pEC50 6.8; human; PMID 28697302)
- VU0810464 (activator, activation; pEC50 6.1; human; PMID 28697302)
- ethanol (activator, agonist; mouse; PMID 10570485, 10570486)
- AZD2927 (channel blocker; pIC50 5.9; human)
- Ba2+ (channel blocker, antagonist; pIC50 4.7; rat; Kir3.1 expressed in Xenopus oocytes; PMID 8234283)
- Ba2+ (channel blocker, antagonist; human; PMID 8804710)
- Ba2+ (channel blocker, antagonist; rat; PMID 8234283)
- tertiapin-Q (channel blocker, antagonist, non-selective; pEC50 8.0; rat; PMID 9748337)
- tertiapin-Q (channel blocker, antagonist; pIC50 7.9; Kir3.1/3.4; expression in Xenopus oocytes; PMID 10572004)